Disease: NESCAV syndrome
KEGG disease H03020
Category: Nervous system disease

NESCAV syndrome (NESCAVS) is a complicated form of hereditary spastic paraplegia. Additional symptoms include cognitive impairment and varying degrees of peripheral neuropathy, epilepsy, decreased visual acuity, and ataxia. It has been reported that de novo mutations in KIF1A cause this syndrome. KIF1A encodes a neuron specific family 1 kinesin protein, which is involved in axonal transport of synaptic vesicles.

## Genes
KIF1A (kinesin family member 1A)

## Parent group
Autosomal dominant intellectual developmental disorder

## Classification
Human diseases in ICD-11 classification > 08 Diseases of the nervous system > Spinal cord disorders excluding trauma > 8B44  Degenerative myelopathic disorders

## Cross-references
ICD-11: 8B44.00
OMIM: 614255

## References
Esmaeeli Nieh S et al. De novo mutations in KIF1A cause progressive encephalopathy and brain atrophy. Ann Clin Transl Neurol 2:623-35 (2015) doi:10.1002/acn3.198
Hotchkiss L et al. Novel De Novo Mutations in KIF1A as a Cause of Hereditary Spastic Paraplegia With Progressive Central Nervous System Involvement. J Child Neurol 31:1114-9 (2016) doi:10.1177/0883073816639718
Van Beusichem AE et al. Mobility Characteristics of Children with Spastic Paraplegia Due to a Mutation in the KIF1A Gene. Neuropediatrics 51:146-153 (2020) doi:10.1055/s-0039-3400988
